Regulator: FGF2
Type: protein
Organism: Homo sapiens
Identifier: P09038
Protein name: Fibroblast growth factor 2

Targets:
FGF2 up-regulates Angiogenesis (phenotype) (indirect). PMID 17326328
FGF2 up-regulates ERK1/2 (protein family) (indirect). PMID 20974802
FGF2 up-regulates Gbeta (protein family) (indirect). PMID 20974802
FGF2 up-regulates MAPK1 (indirect). PMID 20974802
FGF2 up-regulates MAPK14 (indirect). PMID 20974802, PMID 11781339
FGF2 up-regulates MAPK3 (indirect). PMID 20974802
FGF2 up-regulates MAPK8 (indirect). PMID 20974802
FGF2 up-regulates RUNX2 (indirect). PMID 15765505
FGF2 up-regulates FGFR2 by binding. PMID 11390973, PMID 7687739
FGF2 up-regulates FGFR3 by binding. PMID 15780951, PMID 22298955
FGF2 up-regulates FGFR4 by binding. PMID 1385111
FGF2 increases the expression of ANKH by transcriptional regulation (indirect). PMID 19049325
FGF2 increases the expression of BMP2 by transcriptional regulation (indirect). PMID 15780951
FGF2 increases the expression of ENPP1 by transcriptional regulation (indirect). PMID 19049325
FGF2 increases the expression of MMP13 by transcriptional regulation (indirect). PMID 15564063
FGF2 increases the expression of TGFB1 by transcriptional regulation (indirect). PMID 15780951
FGF2 represses the expression of ALPL by transcriptional regulation (indirect). PMID 19049325
FGF2 represses the expression of HBA1 by transcriptional regulation (indirect). PMID 8142649
FGF2 represses the expression of HBB by transcriptional regulation (indirect). PMID 8142649